FMN reductase (NADH)
EC 1.5.1.42
Class: Oxidoreductases > Acting on the CH-NH group of donors > With NAD+ or NADP+ as acceptor
Systematic name: FMNH2:NAD+ oxidoreductase
Also called: NADH-FMN reductase; NADH-dependent FMN reductase; NADH:FMN oxidoreductase; NADH:flavin oxidoreductase

Reaction:
- FMNH2 + NAD+ = FMN + NADH + H+

Reactions in KEGG:
- Reduced FMN + NAD+ <=> FMN + NADH + H+ (R05705)

Substrates:
- FMNH2; NAD+

Products:
- FMN; NADH; H+

Pathways:
- Riboflavin metabolism (map00740)
- Metabolic pathways (map01100)

Comment:
- The enzyme often forms a two-component system with monooxygenases. Unlike EC 1.5.1.38, FMN reductase (NADPH), and EC 1.5.1.39, FMN reductase [NAD(P)H], this enzyme has a strong preference for NADH over NADPH, although some activity with the latter is observed [1,2]. While FMN is the preferred substrate, FAD can also be used with much lower activity [1,3].

Orthologs:
- nitrilotriacetate monooxygenase reductase component (ntaB, nmoB, K20146)
- FMN reductase (NADH) (fred, K29157)
- sulfoquinovose monooxygenase component (smoA, K28637)

History:
- EC 1.5.1.42 created 2011

References:
- Duane W and Hastings JW. Flavin mononucleotide reductase of luminous bacteria. Mol Cell Biochem 6:53-64 (1975) PMID:47604
- Gerlo E and Charlier J. Identification of NADH-specific and NADPH-specific FMN reductases in Beneckea harveyi. Eur J Biochem 57:461-7 (1975) PMID:1175652
- Uetz T et al. Purification and characterization of a two-component monooxygenase that hydroxylates nitrilotriacetate from "Chelatobacter" strain ATCC 29600. J Bacteriol 174:1179-88 (1992) PMID:1735711
- Izumoto Y et al. Cloning and nucleotide sequence of the gene for NADH:FMN oxidoreductase from Vibrio harveyi. Biochim Biophys Acta 1185:243-6 (1994) PMID:8167139
